Myometrial relaxation and contraction pathways
Mus musculus pathway, WikiPathways WP385
This pathway was inferred from Homo sapiens pathway WP289 (r89548)] with a 96.0% conversion rate.
Classified as: signaling pathway; smooth muscle cell

This pathway illustrates signaling networks implicated in uterine muscle contraction at labor and quiescence throughout gestation (pregnancy). The muscle of the uterus, responsible for contractile activity is the myometrium. Genes in this pathway are either transcribed in myometrial muscle cells or act upon the myometrium to regulate contraction. The left half of this pathway illustrates pathways of myometrial relaxation that are active throughout normal gestation. These signaling events act to suppress coordinated contractions to prevent the early onset of labor at term, largely via activation of the adenylyl-cyclase thrhough G-protein coupled receptors. On the right side of this pathway are signaling componets involved in the activation of uterine contractions at labor, in particular, activation of calcium mobilization via Oxytocin mediated binding to the Oxytocin G-protein coupled receptor. Additional genes implicated in this pathway, based on microarray expression profiling of gestation, term and postpartum of term mice are also included (e.g., Guca2b, Rdc1, Edg2) have also been included. For a detailed description of this pathway see: http://genomebiology.com/2005/6/2/R12.

Interactions (the order is not curated; it follows the arrows of the diagram):
1. (Guca2a, Guca2b) -> GUCY2E
2. GUCY2E -> Cyclic GMP
3. Cyclic GMP -> Myometrial Relaxation (dashed line)
4. Adm -> (Gpr182 (Ackr5), Ackr3)
5. Rln1 -> (Rxfp1, Rxfp2)
6. (Rxfp1, Rxfp2) -> IGFBP (dashed line)
7. IGFBP -> Cell Growth (dashed line)
8. Calca -> Crcp
9. Crh -> Crhr1
10. Crhr1 -> Gnas
11. Gnas -> Gbg
12. Gnas -> Adenylyl Cyclases
13. Adenylyl Cyclases -> Cyclic AMP
14. Cyclic AMP -> GUCY2E (with Crhr1; dashed line)
15. Cyclic AMP -> Gucy1a3 (Gucy1a1) (dashed line)
16. Cyclic AMP -> Myometrial Relaxation (dashed line)
17. Cyclic AMP -> Prkar2b:Prkacb:Prkar2a:Prkar1a:Prkar1b:PRKACA complex
18. Gucy1a3 (Gucy1a1) -> Cyclic GMP
19. Prkar2b:Prkacb:Prkar2a:Prkar1a:Prkar1b:PRKACA complex -| Mylk2
20. Prkar2b:Prkacb:Prkar2a:Prkar1a:Prkar1b:PRKACA complex -> (Atf4, Atf6b, Atf1, Atf5, Atf3, Creb3, Atf2, Creb1)
21. Mylk2 -> Mylk2
22. Mylk2 + ATP -> (Myl4, Myl2) + ADP
23. Corin -> GUCY2E
24. Oxt -> Oxtr
25. Oxtr -> Gnaq + Gbg (with Lpar1; inhibited by (Grk4, Arrb2, Grk5, Grk6, Arrb1))
26. Gnaq -> Phospholipase-C
27. Phospholipase-C -> IP3 (with Pip2)
28. IP3 -> (Itpr3, Itpr1, Itpr2)
29. (Itpr3, Itpr1, Itpr2) -> Calcium Mobilization (dashed line)
30. Calcium Mobilization -> PKC
31. Calcium Mobilization -> (Calm3, CALM2, CALM1)
32. PKC -| (Cnn1, CNN2)
33. PKC -> MAPK (dashed line)
34. MAPK -> Cald1
35. (Calm3, CALM2, CALM1) -> Camk2
36. (Calm3, CALM2, CALM1) -> Mylk2 (inhibited by Camk2)
37. LPA -> Lpar1
38. Lpar1 -| Cyclic AMP (dashed line)
39. Ca2+ -> Calcium Influx (promoted by Cacnb3)
40. Calcium Influx -> PKC
41. Ca2+ -> Calcium Influx (promoted by Slc8a1)
42. (Ramp1, Ramp2, Crcp, Ramp3) -> Gnas
43. Rxfp2 -> Gnas
44. Ackr3 -> Gnas
45. Na+ -> Na+ (promoted by Slc8a1)
46. RGS -| Gnaq
47. (Grk5, Grk4, Arrb2, Grk6, Arrb1) -| Gnas
48. Dgkz -| DAG (http://www.ncbi.nlm.nih.gov/LocusLink/LocRpt.cgi?l=8525)
49. DAG -> PKC
50. Pip2 -> DAG
51. PKC inhibitor 1 -| PKC
52. (Ryr1, Atp2a3, Ryr2, Gsto1, Ryr3, Atp2a2) -> Calcium Mobilization (dashed line)
53. Pge2 -> (Pde4d, Pde4b) (dashed line)
54. (Pde4d, Pde4b) -| Cyclic AMP
55. (Nos1, Nos3) -> NO
56. NO -> Myometrial Relaxation (dashed line)
57. Pkib:Pkig:Pkia complex -| Prkar2b:Prkacb:Prkar2a:Prkar1a:Prkar1b:PRKACA complex
58. Myl4 + ATP -> Myometrial Contraction + ADP (inhibited by Cald1, (Cnn1, CNN2); with (ACTA2, Actg1, Actb, Actc1, Acta1))
59. Fos:Jun complex drives transcription or translation of (Oxtr, Gja1) (with Il6:Il1b:Maff complex, Sp1:Ets2:Nfkb1 complex, Gabpb1:Gabpa complex)
60. (Oxtr, Gja1) -> Myometrial Contraction (dashed line)

Also drawn, without a connecting line: Camk2g:Camk2d:Camk2b:Camk2a complex; Prkcz:Prkcg:Prkce:Prkch:Prkcb:Prkcq:Prkca:Prkd1:Prkcd complex; Ywhab:Ywhah:Ywhaz:Ywhae:Sfn:Ywhag:Ywhaq complex; Plcg2:Plcd1:Plcg1:Plcb3 complex; Rgs1; Rgs10; Rgs2; Rgs11; Rgs3; Rgs14; Rgs4; Rgs16; Rgs5; Rgs17; Rgs6; Rgs18; Rgs7; Rgs19; Rgs9; Rgs20; Gnb1; Gngt1; Gng7; Igfbp1; Adcy1; Adcy6; Gnb2; Gng2; Gng8; Igfbp2; Adcy2; Adcy7; Gnb3; Gng3; Gng11; Igfbp3; Adcy3; Adcy8; Gnb4; Gng4; Gng12; Igfbp4; Adcy4; Adcy9; Gnb5; Gng5; Gng13; Igfbp5; Adcy5; Igfbp6

Genes and proteins (156): Ramp1, Igfbp6, Gng13, Rgs11, Prkcz, Adcy5, Ryr1, Atp2a3, Atf4, Gucy2e, Prkar2b, Prkcg, Adcy2, Prkce, Igfbp5, Grk4, Gnb3, Gng3, Pkib, Fos, Grk5, Oxtr, Mylk2, Gng12, Rgs2, Gng2, Rgs6, Jun, Adcy3, Gng7, Prkacb, Atf6b, Acta2, Ramp2, Ackr5, Calca, Adcy8, Adcy1, Arrb2, Atf1, Nos1, Rgs17, Prkch, Ryr2, Rgs18, Ywhab, Il6, Grk6, Crcp, Rxfp1, Cnn1, Ywhah, Camk2g, Rgs7, Myl4, Rgs1, Prkcb, Lpar1, Ramp3, Camk2d, Prkcq, Nos3, Cald1, Gsto1, Crh, Prkca, Ywhaz, Cnn2, Prkar2a, Gnb2, Gng11, Igfbp4, Ryr3, Rgs10, Dgkz, Rgs5, Atp2a2, Igfbp2, Rgs20, Gnaq, Gnb5, Ywhae, Oxt, Prkar1a, Rgs9, Sfn, Adcy7, Atf5, Plcg2, Il1b, Gng5, Adm, Rgs16, Itpr3, Prkd1, Actg1, Gng8, Rxfp2, Gnb4, Prkar1b, Rgs19, Actb, Corin, Gabpb1, Prkcd, Sp1, Gabpa, Adcy6, Guca2a, Itpr1, Camk2b, Crhr1, Rln1, Pde4d, Ets2, Atf3, Adcy4, Plcd1, Rgs4, Rgs14, Slc8a1, Guca2b, Arrb1, Gja1, Ywhag, Cacnb3, Ackr3, Igfbp1, Pkig, Pde4b, Gngt1, Pkia, Ywhaq, Creb3, Actc1, Igfbp3, Plcg1, Gnas, Maff, Prkaca, Calm3, Atf2, Gng4, Calm2, Adcy9, Calm1, Acta1, Gnb1, Myl2, Rgs3, Itpr2, Plcb3, Camk2a, Nfkb1, Creb1, Gucy1a1

Metabolites: ATP, Cyclic AMP, ADP, Cyclic GMP

Diagram labels: Regulators of G-protein signaling (RGS); Activation via CRH and cAMP; PKC; PKC inhibitor 1; Mg2+; Transcription Factors; Phospholipase-C; Camk2; Gbg; IGFBP; Adenylyl Cyclases; Pi +; Predicted Cxn43; Nucleus; AP-1 complex; Transcriptional Regulation; Ets complex; Predicted OT-R
Notes on components:
- Adcy5: There is no SwissProt entry for a full-length sequence in mouse. This EST is from the Affymetrix Murine6500 chip.
- GUCY2E: PMID: 11854458
- Adcy2: There is no SwissProt entry for a full-length sequence in mouse. This EST is from the Affymetrix Murine6500 chip.
- Prkce: This EST is listed on the Affymetrix Murine6500 chip. The SwissProt entry name is KPCE MOUSE.
- Fos: PMID: 10218980 PMID: 7628395 [
- Jun: PMID: 10218980
- Calca: CRF HUMAN PMID: 11854458
- Nos1: PMID: 11854458
- Rxfp1: PMID: 11809971
- Nos3: PMID: 11854458
- Crh: CRF HUMAN PMID: 11854458
- Ywhaz: PMID: 9861170 PMID: 1317796
- Oxtr: Sladek SM, Westerhausen-Larson A, Roberts JM. PMID: 10377025
- Rxfp2: PMID: 11809971 LGR8 MOUSE
- Adcy4: There is no SwissProt entry for a full-length sequence in mouse. This EST is from the Affymetrix Murine6500 chip.
- Ackr3: PMID: 10614663
- Igfbp3: Relaxin is a member of the Insulin Growth Factor family of proteins. IGFBP-3 binds IGFII preferentially. (SwissProt).
- Maff: OMIM: Inoue et al. (1994) demonstrated that the US-2 element in the promoter of the human oxytocin receptor gene (OXTR; 167055) binds specifically nuclear proteins from human myometrium at parturition. Using the US-2 element in a yeast 1-hybrid system to screen a human myometrium cDNA library, Kimura et al. (1999) isolated a full-length cDNA encoding the homolog of chicken MafF. Human MAFF encodes a deduced 164-amino acid protein with a predicted molecular mass of 17.8 kD. Like other small MAF proteins (e.g., MAFG, 602020), it contains an extended leucine zipper structure and lacks an N-terminal transactivating domain. Northern blot analysis showed a strong 2.6-kb signal in mRNA from term myometrium and from kidney, but not from nonpregnant myometrium. The MAFF protein is also preferentially expressed in term myometrium. The authors concluded that MAFF plays a role in OXTR gene upregulation at term.
- Nfkb1: Localization of regulatory protein binding sites in the proximal region of human myometrial connexin 43 gene. Echetebu CO, Ali M, Izban MG, MacKay L, Garfield RE. PMID: 10421804
- Gucy1a3 (Gucy1a1): PMID: 11854458
References:
- Aggelidou E et al. (2002) Up-regulation of nitric oxide synthase and modulation of the guanylate cyclase activity by corticotropin-releasing hormone but not urocortin II or urocortin III in cultured human pregnant myometrial cells. Proc Natl Acad Sci U S A. PMID 11854458
- Méhats C et al. (2001) Is up-regulation of phosphodiesterase 4 activity by PGE2 involved in the desensitization of beta-mimetics in late pregnancy human myometrium? J Clin Endocrinol Metab. PMID 11701706
- Salomonis N et al. (2005) Identifying genetic networks underlying myometrial transition to labor. Genome Biol. PMID 15693941